Exchange and demand reactions in Escherichia coli
Subsystem of Feist2007_EcMetabol_flux1 (BioModels MODEL3023609334), a genome-scale metabolic model of Escherichia coli. It holds 304 reactions.

Boundary reactions, cytosol, leaves the system: 4 Hydroxy benzyl alcohol; 5 deoxyribose; Aminoacetaldehyde; 4 hydroxy 5 methyl 3 2H furanone; Oxamate.
Boundary reactions, extra_organism, leaves the system: R Propane 1 2 diol; S Propane 1 2 diol; 1 4 alpha D glucan; 1 5 Diaminopentane; 2 3 Cyclic AMP; 2 3 Cyclic CMP; 2 3 Cyclic GMP; 2 3 Cyclic UMP; 2 3 diaminopropionate; meso 2 6 Diaminoheptanedioate; 2 Dehydro 3 deoxy D gluconate; 3 4 Dihydroxyphenylacetaldehyde; 3 AMP; 3 cmp; 3 GMP; 3 hydroxycinnamic acid; 3 3 hydroxy phenyl propionate; 3 UMP; 4 Aminobutanoate; 4 Hydroxyphenylacetaldehyde; 5 Dehydro D gluconate; L alanine D glutamate meso 2 6 diaminoheptanedioate D alanine; L alanine D glutamate meso 2 6 diaminoheptanedioate; Acetate; Acetoacetate; Acetaldehyde; N Acetyl D galactosamine 1 phosphate; N Acetyl D galactosamine; N Acetyl D glucosamine 1 phosphate; N Acetyl D glucosamine; N Acetyl D mannosamine; N Acetylmuramate; N Acetylneuraminate; 4 Amino 4 deoxy L arabinose modified core oligosaccharide lipid A; O Acetyl L serine; Adenine; Adenosine; Adenosylcobalamin; silver; Agmatine; 2 Oxoglutarate; beta Alanine; D Alanine; L Alanine; D Alanyl D alanine; D Allose; Allantoin; AMP; N Acetyl D glucosamine anhydrous N Acetylmuramic acid; L Arabinose; aerobactin minus Fe3; Aerobactin; L Arginine; L Ascorbate; L Asparagine; arsenite; L Aspartate; Butyrate n C40; butanesulfonate; Cobinamide; Cadmium; Cys Gly; Choline; Citrate; CMP; core oligosaccharide lipid A; coprogen; coprogen unloaded no Fe III; L Carnitine; Cytosine; Cu; Hydrogen cyanide CHN; Cyanate CNO; D Cysteine; L Cysteine; Cytidine; Deoxyadenosine; dAMP; Decanoate n C100; dCMP; Deoxycytidine; Dodecanoate n C120; dGMP; Deoxyguanosine; Dihydroxyacetone; dIMP; Deoxyinosine; Dimethyl sulfide; Dimethyl sulfoxide; Dopamine; dTMP; dUMP; Deoxyuridine; enterobacterial common antigen x4 core oligosaccharide lipid A; phosphoethanolamine KDO 2 lipid A; Enterochelin; Ethanolamine; ethanesulfonate; Ethanol; D Fructose 6 phosphate; Formaldehyde; Fe III dicitrate; ferric 2 3 dihydroxybenzoylserine; Fe III hydroxamate; Fe III hydoxamate unloaded; Ferrichrome; Ferrichrome minus Fe III; Fe enterobactin; ferroxamine; ferroxamine minus Fe 3; Formate; D Fructose; fructoselysine; D Fructuronate; L Fucose; Fumarate; D Glucose 1 phosphate; sn Glycero 3 phosphocholine; sn Glycero 3 phosphoethanolamine; Glycerophosphoglycerol; sn Glycero 3 phospho 1 inositol; Glycerophosphoserine; D Glucose 6 phosphate; alpha D Galactose 1 phosphate; beta D Galactose; D Galactose; D Galactarate; D Galactonate; L Galactonate; Galactitol; D Galacturonate; D Glucosamine 6 phosphate; D Glucosamine; gamma butyrobetaine; GDP; D Gluconate; D Glucarate; D Glucuronate 1 phosphate; D Glucuronate; L Glutamine; L Glutamate; Glycine; D Glyceraldehyde; Glycine betaine; Glycerol 2 phosphate; Glycerol 3 phosphate; R Glycerate; Glycerol; Glycolate; GMP.
Boundary reactions, extra_organism, leaves the system: Guanosine; Oxidized glutathione; Reduced glutathione; GTP; Guanine; H2; Hydrogen peroxide; Hydrogen sulfide; hepta acylated core oligosaccharide lipid A E coli; hepta acylated KDO 2 lipid A; Hexadecanoate n C160; Hexadecenoate n C161; Hg2; L Histidine; L Homoserine; Hexanoate n C60; Hypoxanthine; L Idonate; L Isoleucine; IMP; Indole; myo Inositol; Inosine; Isethionic acid; KDO 2 lipid IV A; D Lactate; L Lactate; Lactose; L Leucine; cold adapted KDO 2 lipid A; KDO 2 lipid A; L Lysine; L Lyxose; D Malate; L Malate; Maltose; Maltohexaose; Maltopentaose; Maltotriose; Maltotetraose; D Mannose 6 phosphate; D Mannose; 2 alpha D Mannosyl D glycerate; Melibiose; D Methionine; L Methionine; L methionine R sulfoxide; L Methionine Sulfoxide; myo Inositol hexakisphosphate; S Methyl L methionine; D Mannitol; methanesulfonate; Nitrous oxide; Nicotinate; nickel; NMN; Nitrite; Nitrate; Nitric oxide NO; O16 antigen x4 core oligosaccharide lipid A; Superoxide anion; octadecanoate n C180; octadecenoate n C181; octanoate n C80; Ornithine; Orotate; Phenylacetaldehyde; Phenethylamine; L Phenylalanine; Protoheme; R Pantothenate; Propionate n C30; Propanal; Phenylpropanoate; Phosphonate; L Proline; L Prolinylglycine; psicoselysine; O Phospho L serine; Putrescine; Pyruvate; alpha D Ribose 5 phosphate; D Ribose; L Rhamnose; D Sorbitol; D Serine; L Serine; Shikimate; sulfur dioxide; Sulfite; Spermidine; Succinate; Sucrose; sulfoacetate; L tartrate; Taurine; Thiocyanate CNS; Thiamin; L Threonine; L Threonine O 3 phosphate; Thymine; Thymidine; trimethylamine; Trimethylamine N oxide; Trehalose; L Tryptophan; Thiosulfate; tetradecanoate n C140; tetradecenoate n C141; Tyramine; L Tyrosine; Phosphotyrosine; UDP N acetyl D glucosamine; UDP N acetyl D galactosamine; UDPglucose; UDPgalactose; UDP D glucuronate; UMP; Uracil; Urea; Uridine; L Valine; Xanthine; Xanthosine 5 phosphate; Xanthosine; D Xylose; L Xylulose.
Boundary reactions, extra_organism, both ways: Calcium; Cob I alamin; Chloride; CO2; Co2; Cu2; Fe2; Fe3; D Glucose; H2O; H; potassium; magnesium; Mn2; Molybdate; Sodium; Ammonium; O2; Phosphate; Sulfate; tungstate; Zinc.